Reaction: (R)-carnitine + docosanoyl-CoA = O-behenoylcarnitine + CoA
Mass and charge balanced.

The same reaction in each source database:
- BiGG: L-Carnitine + Docosanoyl Coenzyme A = Coenzyme A + Docosanoylcarnitine

Names: Carnitine O-Palmitoyltransferase; Carnitine O-Acetyltransferase

Source identifiers: BiGG HMR_2702, BiGG HMR_2704, BiGG HMR_2852
MetaNetX MNXR158576
